Organism: Homo sapiens
Source: CellChatDB v2

Ligand -> receptor pairs (+ joins subunits):
PLAU -> PLAUR (secreted signaling)

Ligand-side genes: PLAU (Urokinase-type plasminogen activator)
Receptor genes: PLAUR (Urokinase plasminogen activator surface receptor)

Signalling family: PLAU signalling